Compound: Holo-[citrate (pro-3S)-lyase]
KEGG compound C04298

## Properties
  Formula: HSR

## Reactions
  ATP + Acetate + Holo-[citrate (pro-3S)-lyase] <=> AMP + Diphosphate + Acetyl-[citrate (pro-3S)-lyase] (R04449, EC 6.2.1.22)
  Acetyl-[citrate (pro-3S)-lyase] + H2O <=> Holo-[citrate (pro-3S)-lyase] + Acetate (R04450, EC 3.1.2.16)
  S-Acetylphosphopantetheine + Holo-[citrate (pro-3S)-lyase] <=> Pantetheine 4'-phosphate + Acetyl-[citrate (pro-3S)-lyase] (R04588, EC 2.3.1.49)

## Comment
  Generic compound in reaction hierarchy

## Cross-references
  PubChem: 6957
